ZC3HC1: pathway-derived functional interactions
Reactome functional interaction network. Organism: Homo sapiens.

ZC3HC1 is acted on by [catalysis] MAPK1.
ZC3HC1 is functionally linked, without direction, to [same complex, shared input] NPM1.
ZC3HC1 is functionally linked, without direction, to [same complex] CUL1, RBX1, SKP1.